Route of HER2 signaling
Therapeutic innovations in triple negative breast cancer: integrating molecular targeting and monoclonal antibody strategies. Prince Ahad Mir, et al. Front Oncol. 2025;15(NA). PMC12504885, F12

The route of HER2 signaling. The activation of HER2 requires the receptors to form homodimers or heterodimers. It promotes cell growth, proliferation, and survival, among other actions, by activating a wide variety of downstream cascades. One of the most extensively researched pathways triggered by HER2 is PI3K/Akt. The major positive regulator of cellular metabolism, mTOR, is activated when PI3k/Akt is. And via activating the Ras/Raf and MEK pathways, HER2 may promote the migration and development of cancer cells (196)

Possible Homo sapiens genes, matched automatically to the figure's text: PTEN, MTOR, STAT3
